NADPH Oxidases in the Etiology of Obesity and Metabolic Syndrome: Contribution of Individual Isoforms and Cell Biology
The Role of NADPH Oxidases in the Etiology of Obesity and Metabolic Syndrome: Contribution of Individual Isoforms and Cell Biology. Evan DeVallance, et al. Antioxid Redox Signal. 2019 Oct 1;31(10):687-709. PMC6909742, F2

Skeletal muscle Nox2 implicated in insulin resistance and exercise adaptation. (A) Skeletal muscle expresses Nox2, Nox4, and DUOX1/2. (B) In obesity and diabetes, Nox2 is upregulated. Increased Nox2 levels and ROS production induced by hyperglycemia and hyperlipidemia contribute to skeletal muscle insulin resistance, potentially through reduced insulin activation of Akt. (C) In response to exercise, an ATP-PKC pathway activates Nox2 leading to cellular adaptation, potentially mediated through PGC-1α. Akt, protein kinase B; PKC, protein kinase C; ROS, reactive oxygen species. Color images are available online.

Text mining of the figure suggests these Homo sapiens genes: NOX4, DUOX1, DUOX2
